Relations of Homo sapiens KATNA1 in Comparative Toxicogenomics Database, through Pathway Commons
This database curates links between chemicals and genes. Its gene-to-gene pairs are inferred by rule, often only because both genes are linked to the same chemical, so the cited papers may not show a direct effect.

KATNA1 has its state changed by AQP7 [PMID 11972053, 32406909]; AQP9 [PMID 11972053, 19341753, 32406909]; AS3MT [PMID 28537708, 32406909]; CTSL [PMID 23968587, 32406909]; GSTO1 [PMID 16930657, 32406909]; PNP [PMID 12928150, 19248796, 32406909]; SLCO1B1 [PMID 16479312, 32406909].
KATNA1 is affected by 2-palmitoylglycerol [PMID 37199045]; FR900359 [PMID 37730182]; N(alpha)-methyl-L-tryptophan [PMID 31054353]; all-trans-retinoic acid [PMID 33167477]; aristolochic acid A [PMID 33212167]; arsenite(3-) [PMID 32406909]; bisphenol A [PMID 20678512, 25181051, 31601247]; caffeine [PMID 35688186]; copper(II) sulfate [PMID 19549813]; cyclosporin A [PMID 25562108]; dicrotophos [PMID 28302478]; methyl methanesulfonate [PMID 23649840]; paracetamol [PMID 22230336]; ribonucleotide; urethane [PMID 28818685]; valproic acid [PMID 15901671, 29154799].
KATNA1 is in a complex with G3BP1.